# dystrophia myotonica WD repeat-containing protein
KEGG ortholog K24731
Symbol: DMWD

Functional classification
  KEGG Orthology (KO) > Brite Hierarchies > Protein families: signaling and cellular processes > Domain-containing proteins not elsewhere classified
  Domain-containing proteins not elsewhere classified > Other domain-containing proteins > WD40 repeat (WDR) domain-containing proteins

Genes in model organisms
  Homo sapiens (human): DMWD
  Mus musculus (house mouse): Dmwd
  Rattus norvegicus (rat): Dmwd
  Danio rerio (zebrafish): zmp:0000000529

References
  Shaw DJ et al. Genomic organization and transcriptional units at the myotonic dystrophy locus. Genomics 18:673-9 (1993) PMID:7905855
